MNXR169579: reaction in the MetaNetX namespace

Reaction: L-glutaminyl-[histone H2A] (MNXM1090568) + S-adenosyl-L-methionine (MNXM1363767) = N(5)-methyl-L-glutaminyl-[histone H2A] (MNXM1090569) + S-adenosyl-L-homocysteine (MNXM1102167)
Not balanced or not checked.

The same reaction in each source database:
- Rhea 50904: L-glutaminyl-[histone H2A] + S-adenosyl-L-methionine = N(5)-methyl-L-glutaminyl-[histone H2A] + S-adenosyl-L-homocysteine + H(+)
